Diethylhexyl Phthalate
Coturnix coturnix, Comparative Toxicogenomics Database, MeSH D004051

Diethylhexyl Phthalate results in increased expression of mRNA:
- BNIP3, CAT, FIS1, GCLC, GCLM, GSTA3, HMOX1, MFF, NFE2L2, NQO1, PARK2, SOD1, SOD2, SOD3, SQSTM1, ULK1 (PMID 35032567)

Diethylhexyl Phthalate results in decreased expression of protein:
- MFN2, NRF1, OPA1, PPARGC1A, SIRT1, SIRT3, TFAM, TOMM20, VDAC1 (PMID 35032567)

Diethylhexyl Phthalate results in decreased expression of mRNA:
- MFN1, MFN2, NRF1, OPA1, PPARGC1A, SIRT3, TFAM, VDAC1 (PMID 35032567)

Diethylhexyl Phthalate results in increased expression of protein:
- CAT, NFE2L2, NQO1, PINK1, SOD2, SQSTM1 (PMID 35032567)

Effects on cell and tissue processes:
- Diethylhexyl Phthalate results in decreased cell redox homeostasis, in Myocytes, Cardiac (PMID 35032567)
- [Diethylhexyl Phthalate results in decreased cell redox homeostasis] which results in decreased abundance of Antioxidants, in Myocytes, Cardiac (PMID 35032567)
- Diethylhexyl Phthalate results in increased glutathione metabolic process, in Myocytes, Cardiac (PMID 35032567)
- [Diethylhexyl Phthalate results in increased glutathione metabolic process] which results in decreased abundance of Glutathione, in Myocytes, Cardiac (PMID 35032567)
- Diethylhexyl Phthalate results in decreased mitochondrial membrane organization, in Myocytes, Cardiac, Mitochondria (PMID 35032567)
- Diethylhexyl Phthalate results in decreased muscle cell cellular homeostasis, in Myocytes, Cardiac (PMID 35032567)
- Diethylhexyl Phthalate results in increased negative regulation of glutathione peroxidase activity, in Myocytes, Cardiac (PMID 35032567)
- Diethylhexyl Phthalate results in increased negative regulation of organelle assembly, in Myocytes, Cardiac, Mitochondria (PMID 35032567)
- Diethylhexyl Phthalate results in increased negative regulation of superoxide dismutase activity, in Myocytes, Cardiac (PMID 35032567)
- Diethylhexyl Phthalate results in increased positive regulation of hydrogen peroxide biosynthetic process, in Myocytes, Cardiac (PMID 35032567)
- Diethylhexyl Phthalate results in increased positive regulation of mitophagy, in Myocytes, Cardiac (PMID 35032567)
